MNXR153849: 2 acyl acyl carrier protein glycerophospho glycerol acyltransferase n C160

Reaction: Octadecanoyl-ACP (n-C18:0ACP) (MNXM3075) + 2-Acyl-sn-glycero-3-phosphoglycerol (n-C18:0) (MNXM729358) = distearoyl phosphatidylglycerol (MNXM737492) + acyl carrier protein
Not balanced or not checked.
Compounds:
- Octadecanoyl-ACP (n-C18:0ACP) (MNXM3075; biggM:ocdcaACP), C29H55N2O8PS*, charge -1, SMILES [*]OP(=O)([O-])OCC(C)(C)C(O)C(=O)NCCC(=O)NCCSC(=O)CCCCCCCCCCCCCCCCC
- 2-Acyl-sn-glycero-3-phosphoglycerol (n-C18:0) (MNXM729358; biggM:2agpg180)
- distearoyl phosphatidylglycerol (MNXM737492; chebi:61056), C42H83O10P, charge 0, SMILES CCCCCCCCCCCCCCCCCC(=O)OCC(COP(=O)(O)OCC(O)CO)OC(=O)CCCCCCCCCCCCCCCCC
- acyl carrier protein (named as in the source reaction)

The same reaction in each source database:
- BiGG 2AACLPGT180 (2 acyl acyl carrier protein glycerophospho glycerol acyltransferase n C160): Acyl carrier protein + Phosphatidylglycerol (dioctadecanoyl, n-C18:0) = 2-Acyl-sn-glycero-3-phosphoglycerol (n-C18:0) + Octadecanoyl-ACP (n-C18:0ACP)
